Asz1 (MGI:MGI:1921318)
GO-CAM causal activity model. Organism: Mus musculus.

Other statements:
- Asz1 (located in cytoplasm) [direct assay: PMID 12040005]